SoxR regulon
Variovorax paradoxus S110, RegPrecise 3

Biological process: Superoxide stress response
Effector: Paraquat
Regulator family: MerR
Regulator locus tag: Vapar_4431
Regulog: SoxR - Comamonadaceae
Regulator type: Transcription factor
Regulation mode: activator (repressor)
Size: 2 genes in 2 operons
Method: comparative genomics reconstruction; positions are relative to the first gene's start codon

Regulated operons:
Operon soxR
  Site: ACCTCAACTAAAGTCGAGGT at -32 (score 6.3)
  soxR (Vapar_4431): Redox-sensitive transcriptional activator, MerR family
Operon Vapar_4430
  Site: ACCTCAAGTTAGGTTGAGGC at -35 (score 6.2)
  Vapar_4430: hypothetical protein
